MNXR99152: Fatty acid CoA ligase anteiso C150

Reaction: diphosphate + Anteiso C150 CoA + AMP = Fatty acid (Anteiso-C15:0) + ATP + CoA
Not balanced or not checked.
Compounds:
- diphosphate (MNXM11; chebi:33019), HO7P2, charge -3, SMILES [H]OP(=O)([O-])OP(=O)([O-])[O-]
- Anteiso C150 CoA (MNXM163747; biggM:fa4coa)
- AMP (MNXM728294; chebi:456215), C10H12N5O7P, charge -2, SMILES NC1=NC=NC2=C1N=CN2[C@@H]1O[C@H](COP(=O)([O-])[O-])[C@@H](O)[C@H]1O
- Fatty acid (Anteiso-C15:0) (MNXM163380; biggM:fa4)
- ATP (MNXM3; chebi:30616), C10H12N5O13P3, charge -4, SMILES NC1=NC=NC2=C1N=CN2[C@@H]1O[C@H](COP(=O)([O-])OP(=O)([O-])OP(=O)([O-])[O-])[C@@H](O)[C@H]1O
- CoA (MNXM727276; chebi:57287), C21H32N7O16P3S, charge -4, SMILES CC(C)(COP(=O)([O-])OP(=O)([O-])OC[C@H]1O[C@@H](N2C=NC3=C2N=CN=C3N)[C@H](O)[C@@H]1OP(=O)([O-])[O-])[C@@H](O)C(=O)NCCC(=O)NCCS

The same reaction in each source database:
- BiGG FACOAL150_anteiso (Fatty acid CoA ligase anteiso C150): AMP C10H12N5O7P + Diphosphate + Anteiso C150 CoA C36H60N7O17P3S1 = ATP C10H12N5O13P3 + Coenzyme A + Fatty acid (Anteiso-C15:0)
